EC 4.2.1.76: UDP-glucose 4,6-dehydratase

Class: Lyases (EC 4.-.-.-) > Carbon-oxygen lyases (EC 4.2.-.-) > Hydro-lyases (EC 4.2.1.-)
Reaction catalysed:
- UDP-alpha-D-glucose = UDP-4-dehydro-6-deoxy-alpha-D-glucose + H2O
Rhea reactions: UDP-alpha-D-glucose = UDP-4-dehydro-6-deoxy-alpha-D-glucose + H2O (RHEA:21500)
Cofactors recorded on its proteins: NAD(+) (11), NADP(+) (3)
Pathways recorded on its proteins:
- Carbohydrate biosynthesis (5)

Swiss-Prot proteins (11 in 9 organisms):
- Acanthamoeba polyphaga mimivirus (APMV): MIMI_R141 (Q5UR12)
- Arabidopsis thaliana (Mouse-ear cress): RHM1 (Q9SYM5), RHM2 (Q9LPG6), RHM3 (Q9LH76)
- Bos taurus (Bovine): TGDS (A6QLW2)
- Botrytis cinerea (Noble rot fungus) (Botryotinia fuckeliana): UG46DH (F8U971)
- Dictyostelium discoideum (Social amoeba): tgds (Q54WS6)
- Homo sapiens (Human): TGDS (O95455)
- Mus musculus (Mouse): Tgds (Q8VDR7)
- Pyricularia oryzae (Rice blast fungus) (Magnaporthe oryzae): UG46DH (F8U969)
- Schizosaccharomyces pombe (strain 972 / ATCC 24843) (Fission yeast): tgd1 (Q9HDU4)
